pathway: Vitamin B6 metabolism

ModelSEED model template for microbial. Each reaction is followed by the functional roles that bring it into a model.

H2O + NAD + D-Erythrose4-phosphate => NADH + 2 H+ + 4-Phosphoerythronate (rxn01331; conditional)
  requires: NAD-dependent glyceraldehyde-3-phosphate dehydrogenase (EC 1.2.1.12) OR D-erythrose-4-phosphate dehydrogenase (EC 1.2.1.72)
NAD + 4-Phosphoerythronate <=> NADH + H+ + 2-Oxo-3-hydroxy-4-phosphobutanoate (rxn02939; conditional)
  requires: Erythronate-4-phosphate dehydrogenase (EC 1.1.1.290) OR 4-phosphoerythronate dehydrogenase (EC 1.1.1.290)
2-Oxoglutarate + 4-(Phosphonooxy)-threonine <=> L-Glutamate + 2-Oxo-3-hydroxy-4-phosphobutanoate (rxn03445; conditional)
  requires: Phosphoserine aminotransferase (EC 2.6.1.52)
Pyridoxal phosphate + L-Glutamate => L-Glutamine + Glyceraldehyde3-phosphate + D-Ribulose5-phosphate (rxn15678; conditional)
L-Glutamine + Glyceraldehyde3-phosphate + D-Ribulose5-phosphate => 3 H2O + Phosphate + Pyridoxal phosphate + L-Glutamate + H+ (rxn05144; conditional)
  requires: Pyridoxine biosynthesis glutamine amidotransferase, glutaminase subunit (EC 2.4.2.-) OR Pyridoxine biosynthesis glutamine amidotransferase, synthase subunit (EC 2.4.2.-)
H2O + Pyridoxal phosphate => Phosphate + Pyridoxal (rxn00123; conditional)
ATP + Pyridoxal <=> ADP + Pyridoxal phosphate + H+ (rxn00124; conditional)
  requires: Pyridoxal kinase (EC 2.7.1.35)
Pyruvate + Pyridoxamine phosphate <=> Pyridoxal phosphate + D-Alanine (rxn00848; conditional)
2-Oxoglutarate + Pyridoxamine phosphate <=> Pyridoxal phosphate + D-Glutamate (rxn01154; conditional)
2-Oxoglutarate + PM <=> D-Glutamate + Pyridoxal (rxn04071; conditional)
NAD + Pyridoxal <=> NADH + H+ + 4-Pyridoxolactone (rxn01248; conditional)
  requires: pyridoxal 4-dehydrogenase (EC 1.1.1.107)
H2O + 4-Pyridoxolactone <=> H+ + 4-Pyridoxate (rxn02145; conditional)
NAD + 4-Pyridoxate <=> NADH + H+ + 5-Formyl-3-hydroxy-2-methylpyridine-4-carboxylate (rxn11565; gapfilling)
H+ + 3-Hydroxy-2-methylpyridine-4,5-dicarboxylate <=> CO2 + 3-Hydroxy-2-methylpyridine-5-carboxylate (rxn02477; conditional)
NADH + O2 + 3-Hydroxy-2-methylpyridine-5-carboxylate <=> NAD + 2-(Acetamidomethylene)succinate (rxn02427; conditional)
  requires: 3-hydroxy-2-methylpyridinecarboxylate dioxygenase (EC 1.14.12.4)
2 H2O + H+ + 2-(Acetamidomethylene)succinate => CO2 + NH3 + Acetate + 4-Oxobutanoate (rxn01205; conditional)
  requires: 2-(acetamidomethylene)succinate hydrolase (EC 3.5.1.29)
H+ + 5-Pyridoxate <=> H2O + 5-Pyridoxolactone (rxn03149; gapfilling)
NADPH + O2 + 5-Pyridoxate <=> NADP + 2-(Acetamidomethylene)-3-(hydroxymethyl)succinate (rxn03139; conditional)
2 H2O + H+ + 2-(Acetamidomethylene)-3-(hydroxymethyl)succinate <=> CO2 + NH3 + Acetate + 2-(Hydroxymethyl)-4-oxobutanoate (rxn03048; conditional)
H2O + 4-(Phosphonooxy)-threonine => Phosphate + 4-Hydroxy-L-threonine (rxn03446; conditional)
  requires: Threonine synthase (EC 4.2.3.1)
NAD + 4-(Phosphonooxy)-threonine <=> NADH + H+ + 2-Amino-3-oxo-4-phosphonooxybutyrate (rxn03951; conditional)
  requires: 4-hydroxythreonine-4-phosphate dehydrogenase (EC 1.1.1.262)
H+ + 2-Amino-3-oxo-4-phosphonooxybutyrate => CO2 + 3-Amino-2-oxopropyl phosphate (rxn05116; conditional)
1-deoxy-D-xylulose5-phosphate + 3-Amino-2-oxopropyl phosphate => 2 H2O + Phosphate + H+ + Pyridoxine phosphate (rxn04070; conditional)
  requires: Pyridoxine 5'-phosphate synthase (EC 2.6.99.2)
O2 + Pyridoxine phosphate => Pyridoxal phosphate + H2O2 (rxn00209; conditional)
  requires: Pyridoxamine 5'-phosphate oxidase (EC 1.4.3.5) OR pyridoxal 5'-phosphate synthase (EC 1.4.3.5)
H2O + O2 + Pyridoxamine phosphate => NH3 + Pyridoxal phosphate + H2O2 (rxn00208; conditional)
  requires: Pyridoxamine 5'-phosphate oxidase (EC 1.4.3.5) OR pyridoxal 5'-phosphate synthase (EC 1.4.3.5)
NADP + Pyridoxol <=> NADPH + H+ + Pyridoxal (rxn01249; conditional)
  requires: pyridoxine 4-dehydrogenase (EC 1.1.1.65)
H2O + O2 + Pyridoxal <=> H2O2 + H+ + 4-Pyridoxate (rxn11559; conditional)
  requires: aldehyde oxidase (EC 1.2.3.1)
H2O + O2 + PM <=> NH3 + H2O2 + Pyridoxal (rxn01251; conditional)
  requires: pyridoxal 5'-phosphate synthase (EC 1.4.3.5)
Pyruvate + PM <=> L-Alanine + Pyridoxal (rxn01253; conditional)
Oxaloacetate + PM <=> L-Aspartate + Pyridoxal (rxn01254; conditional)
O2 + Pyridoxol => H2O2 + Pyridoxal (rxn01252; conditional)
  requires: Pyridoxine 4-oxidase (EC 1.1.3.12) OR pyridoxine 4-oxidase (EC 1.1.3.12) OR pyridoxal 5'-phosphate synthase (EC 1.4.3.5)
ATP + Pyridoxol <=> ADP + H+ + Pyridoxine phosphate (rxn01396; conditional)
  requires: Pyridoxal kinase (EC 2.7.1.35)
H2O + Pyridoxine phosphate => Phosphate + Pyridoxol (rxn01398; conditional)
O2 + Pyridoxol <=> H2O2 + Isopyridoxal (rxn01397; conditional)
  requires: pyridoxine 5-dehydrogenase (EC 1.1.99.9)
ATP + PM <=> ADP + H+ + Pyridoxamine phosphate (rxn01807; conditional)
  requires: Pyridoxal kinase (EC 2.7.1.35)
Phosphate + PM <=> H2O + Pyridoxamine phosphate (rxn01808; conditional)
NADPH + O2 + 3-Hydroxy-2-methylpyridine-5-carboxylate <=> NADP + 2-(Acetamidomethylene)succinate (rxn02428; conditional)
  requires: 3-hydroxy-2-methylpyridinecarboxylate dioxygenase (EC 1.14.12.4)
Pyridoxol => L-Alanine + 2-Oxobutyrate + Glycolaldehyde (rxn15553; gapfilling)
Pyridoxol => 2-Oxobutyrate + D-Alanine + Glycolaldehyde (rxn15554; gapfilling)